Enzyme: D-galactose 1-phosphate phosphatase
EC 3.1.3.94
Class: Hydrolases > Acting on ester bonds > Phosphoric-monoester hydrolases
Systematic name: alpha-D-galactose-1-phosphate phosphohydrolase

## Reaction
- alpha-D-galactose 1-phosphate + H2O = D-galactose + phosphate

## Reactions in KEGG
- alpha-D-Galactose 1-phosphate + H2O <=> D-Galactose + Orthophosphate (R10622)

## Substrates
- alpha-D-galactose 1-phosphate; H2O

## Products
- D-galactose; phosphate

## Comment
- The human enzyme also has the activity of EC 3.1.3.25, inositol-phosphate phosphatase. The enzyme has very low activity with L-galactose 1-phosphate (cf. EC 3.1.3.93, L-galactose 1-phosphate phosphatase).

## History
- EC 3.1.3.94 created 2014

## References
- Parthasarathy R et al. Brain inositol monophosphatase identified as a galactose 1-phosphatase. Brain Res 778:99-106 (1997) PMID:9462881
